Pathway figure: Mechanosensation of olfactory sensing neurons shares a common signaling pathway with odorant perception
Paper: Type 3 adenylyl cyclase: a key enzyme mediating the cAMP signaling in neuronal cilia. Liyan Qiu, et al. Int J Physiol Pathophysiol Pharmacol. 2016;8(3):95-108. PMC5078481, Figure 3

Caption: Mechanosensation of olfactory sensing neurons shares a common signaling pathway with odorant perception. Airflow (or odorants) activates olfactory receptors in olfactory cilia, which stimulate Golf and in turn activate AC3 to produce cAMP. cAMP subsequently opens CNG channels, leading to cation influx and activation of olfactory sensing neuron.
